1-3-beta-D-Glucans (cpd21752) in ModelSEED biochemistry

formula C24H40O21R2, charge 0; SMILES *O[C@@H]1O[C@H](CO)[C@@H](O)[C@H](O[C@@H]2O[C@H](CO)[C@@H](O)[C@H](O[C@@H]3O[C@H](CO)[C@@H](O)[C@H](O[C@@H]4O[C@H](CO)[C@@H](O)[C@H](O*)[C@H]4O)[C@H]3O)[C@H]2O)[C@H]1O

Synonyms: (1,3-beta-D-Glucosyl)(n); (1,3-beta-D-Glucosyl)(n+1); (1,3-beta-D-Glucosyl)(n-1); 1,3-beta-D-glucan(n); 1,3-beta-D-glucan(n+1); 1,3-beta-D-glucan(n-1); a 1,3-beta-D-glucan

MetaCyc 1-3-beta-D-Glucans

Formed in:
- UDP-glucose + 1-3-beta-D-Glucans <=> UDP + 1-3-beta-D-Glucans (rxn60800)
- H2O + 1-3-beta-D-Glucans <=> D-Glucose + 1-3-beta-D-Glucans (rxn60807)
- Phosphate + 1-3-beta-D-Glucans <=> Glucose-1-phosphate + 1-3-beta-D-Glucans (rxn60820)
- H2O + 1-3-beta-D-Glucans <=> alpha-D-Glucose + 1-3-beta-D-Glucans (rxn60837)